Ortholog: translation initiation factor 3 subunit B
KEGG ortholog K03253
Symbol: EIF3B

## Functional classification
- KEGG Orthology (KO) > Brite Hierarchies > Protein families: genetic information processing > Messenger RNA biogenesis
- KEGG Orthology (KO) > Brite Hierarchies > Protein families: genetic information processing > Translation factors
- Messenger RNA biogenesis > Eukaryotic type > mRNA surveillance and transport factors > mRNA cycle factors > Stress granule specific factors
- Translation factors > Eukaryotic type > Initiation factors > eIF-3

## Genes in model organisms
- Homo sapiens (human): EIF3B
- Mus musculus (house mouse): Eif3b
- Drosophila melanogaster (fruit fly): eIF3b
- Caenorhabditis elegans (nematode): eif-3.B
- Saccharomyces cerevisiae (budding yeast): PRT1
- Arabidopsis thaliana (thale cress): EIF3B-2, TIF3B1
- Rattus norvegicus (rat): Eif3b
- Danio rerio (zebrafish): eif3ba
- Schizosaccharomyces pombe (fission yeast): tif302
- Oryza sativa japonica (Japanese rice): 4349446

## Cross-references
- GO: 0003743

## References
- Phan L et al. A subcomplex of three eIF3 subunits binds eIF1 and eIF5 and stimulates ribosome binding of mRNA and tRNA(i)Met. EMBO J 20:2954-65 (2001) doi:10.1093/emboj/20.11.2954
- Koyanagi-Katsuta R et al. Embryonic lethality of mutant mice deficient in the p116 gene. J Biochem 131:833-7 (2002) doi:10.1093/oxfordjournals.jbchem.a003172
